LIMK2 (Homo sapiens): relations recorded in PhosphoSitePlus

LIMK2 controls phosphorylation of CFL1 [PMID 8824278, 10436159, 10559936, 10613909, 10644754, 11018042 and 110 more]; DSTN [PMID 7615564, 11171090, 11294912, 17081983, 18578522, 19362540 and 24 more]; G3BP1 [PMID 11604510, 12642610, 16565220, 18220336, 18318008, 18452278 and 58 more].
LIMK2 has its phosphorylation controlled by AURKA [PMID 11171090, 15923181, 16790529, 16820362, 19099536, 21423216 and 8 more]; PAK4 [PMID 11171090, 16790529, 19099536, 21423216, 21693580, 22492986 and 5 more]; PRKCD [PMID 15923181, 16820362, 22492986, 23882029, 24561342]; ROCK1 [PMID 10652353, 11018042, 11171090, 12123613, 12778124, 16219803 and 10 more]; ROCK2 [PMID 10652353, 11018042, 11171090, 12123613, 12778124, 16219803 and 10 more].
LIMK2 has its state changed by ROCK1 [PMID 10652353, 11018042, 11171090, 12034774, 12123613, 12778124 and 12 more]; ROCK2 [PMID 10652353, 11018042, 11171090, 12034774, 12123613, 12778124 and 12 more].